# LysW-gamma-L-alpha-aminoadipate
KEGG compound C19886
Also called: [LysW]-L-2-aminoadipate; [Lysine-biosynthesis-protein LysW]-C-terminal-gamma-(L-2-aminoadip-2-yl)-L-glutamate

## Properties
- Formula: C11H17N2O7R

## Reactions
- L-2-Aminoadipate + alpha-Aminoadipate carrier protein LysW + ATP <=> LysW-gamma-L-alpha-aminoadipate + ADP + Orthophosphate (R09775, EC 6.3.2.43)
- LysW-gamma-L-alpha-aminoadipate + ATP <=> LysW-gamma-L-alpha-aminoadipyl 6-phosphate + ADP (R09776, EC 2.7.2.17)

## Pathways
- Lysine biosynthesis (map00300)
- Metabolic pathways (map01100)
- 2-Oxocarboxylic acid metabolism (map01210)
- Biosynthesis of amino acids (map01230)

## Modules
- Lysine biosynthesis, mediated by LysW, 2-aminoadipate => lysine (M00031)

## Cross-references
- PubChem: 135626352
